DcuSR Two-Component Signal Transduction System, C4-dicarboxylate-dependent

Organism: Escherichia coli K-12 MG1655
Source: EcoCyc 27.1

Identifier: PWY0-1468
Synonyms: DcuSR; Dcu system
Pathway class: Signal transduction pathways
Evidence: computational, experimental
References: PMID 12366850, 12897016, 23109544, 25135747, 31596659, 31734389, 15522865, 9973351, 9765574, 12167640

Summary:
The prototypical DcuSR two-component sytem depicted here comprises the membrane associated sensor kinase DcuS, and the cytoplasmic transcriptional regulator DcuR. The DcuSR pathway responds to the presence of external C4 dicarboxylates including fumarate, succinate, malate, aspartate and tartrate and induces the expression of genes for their utilization. 

DcuS is an integral membrane protein that contains a periplasmic sensing domain and a cytoplasmic PAS (Per-ARNT-SIM) - kinase domain [PMID 9765574, 9973351]. Ligand binding at the periplasmic domain of DcuS stimulates ATP dependent autophosphorylation of a conserved histidine residue (His3449) with subsequent phosphotransfer to the cytosolic transcription factor DcuR; phosphorylation converts DcuR from a monomeric form with a low DNA-binding affinity to a dimeric form with high DNA-binding affinity [PMID 12167640, 14996819]. DcuS and DcuR form complexes in the phosphorylated and unphosphorylated states; protein interaction and location has been examined in vitro and in vivo; complex formation enables rapid control of DcuR phosphorylation status for efficient regulation of transcription [PMID 35862816]. 

Target genes of DcuR include dctA and dcuB encoding the aerobic and anaerobic C4-dicarboxylate transporters plus fumB and frdABCD encoding the anaerobically expressed fumarase and fumarate reductase respectively [PMID 9765574, 9973351, 14996819, 15073297]. 

DcuS requires DctA (under aerobic conditions) or DcuB (under anaerobic conditions) for normal function [PMID 10482502, 18957436, 27318186]. DcuS-DctA and DcuS-DcuB complexes are responsible for concentration dependent sensing of C4-dicarboxylates [PMID 22780562, 25135747, 27318186]. A model for DcuS function and the role of free and complexed protein is presented by [PMID 27134023] (see also [PMID 28152228]) and further discussed in [PMID 29203472]. 

Related reviews: [PMID 27415771]

Reactions in order:
1. ATP [in] + sensor histidine kinase DcuS [inner membrane (sensu Gram-negative Bacteria)] => DcuS-N-phospho-L-histidine [membrane] + ADP [in] (EC 2.7.13.3; DCUS-RXN; location: inner membrane (sensu Gram-negative Bacteria))
   no enzyme is linked to this step in the database
2. DNA-binding transcriptional activator DcuR [cytosol] + DcuS-N-phospho-L-histidine [inner membrane (sensu Gram-negative Bacteria)] => DNA-binding transcriptional activator DcuR-phosphorylated [cytosol] + sensor histidine kinase DcuS [membrane] (EC 2.7.99; RXN0-6459)
   no enzyme is linked to this step in the database

Genes (2): dcuR, dcuS
